Curated chemical-gene interactions, Comparative Toxicogenomics Database
Organism: Homo sapiens

The compound results in decreased activity of protein:
- CYP1A2, CYP2A6, CYP2B6, CYP2C19, CYP2D6, CYP2E1 (PMID 26599973)
- MAOA (PMID 28302559)

The compound analog results in decreased activity of protein:
- CYP1A2, CYP2A6, CYP2B6, CYP2D6, CYP2E1 (PMID 26599973)

Interactions in context:
- [the compound analog results in decreased activity of CYP1A2 protein] which results in decreased metabolism of Phenacetin (PMID 26599973)
- [the compound results in decreased activity of CYP1A2 protein] which results in decreased metabolism of Phenacetin (PMID 26599973)
- [the compound analog results in decreased activity of CYP2A6 protein] which results in decreased metabolism of coumarin (PMID 26599973)
- [the compound results in decreased activity of CYP2A6 protein] which results in decreased metabolism of coumarin (PMID 26599973)
- [the compound analog results in decreased activity of CYP2B6 protein] which results in decreased metabolism of Bupropion (PMID 26599973)
- [the compound results in decreased activity of CYP2B6 protein] which results in decreased metabolism of Bupropion (PMID 26599973)
- [the compound results in decreased activity of CYP2C19 protein] which results in decreased metabolism of Omeprazole (PMID 26599973)
- [the compound analog results in decreased activity of CYP2D6 protein] which results in decreased metabolism of Dextromethorphan (PMID 26599973)
- [the compound results in decreased activity of CYP2D6 protein] which results in decreased metabolism of Dextromethorphan (PMID 26599973)
- [the compound analog results in decreased activity of CYP2E1 protein] which results in decreased metabolism of Chlorzoxazone (PMID 26599973)
- [the compound results in decreased activity of CYP2E1 protein] which results in decreased metabolism of Chlorzoxazone (PMID 26599973)

Effects on cell and tissue processes:
- the compound analog results in decreased androgen metabolic process, in Microsomes, Liver (PMID 26599973)
- [the compound analog results in decreased androgen metabolic process] which results in decreased metabolism of Testosterone, in Microsomes, Liver (PMID 26599973)
- the compound results in decreased androgen metabolic process, in Microsomes, Liver (PMID 26599973)
- [the compound results in decreased androgen metabolic process] which results in decreased metabolism of Testosterone, in Microsomes, Liver (PMID 26599973)

Compound: indopan (MeSH C015293)
